Pathway figure: A schematic showing N2O-induced inactivation of methionine synthase in the folate-mediated one carbon metabolic pathway
Paper: A model of lipid dysregulation and altered nutrient status in Alzheimer's disease. Keith Fluegge. Alzheimers Dement (N Y). 2019;5:139-145. PMC6495090, F2
